drd2l (ZFIN:ZDB-GENE-030910-1)
Organism: Danio rerio
Type: Gene Ontology causal activity model

Annotated activities:
- drd2l has dopamine neurotransmitter receptor activity, coupled via Gi/Go [sequence similarity: PMID 15188433]
- drd2l acts causally upstream of or within G protein-coupled dopamine receptor signaling pathway [sequence similarity: PMID 15188433]
Other statements:
- drd2l (located in membrane) [sequence similarity: PMID 15188433]